Automatic matches of the figure's words to Homo sapiens gene names (unchecked): CDH1, ZEB1, CHEK1

Caption: miRNA-199b-3p suppresses ovarian cancer cell proliferation and invasion via the CHK1/E-cadherin/EMT pathway by targeting the ZEB1 gene. CHKI, checkpoint kinase 1; E-cadherin, epithelial cadherin; EMT, epithelial-to-mesenchymal transition; ZEB1, zinc finger E-box binding homeobox 1; miRNA, microRNA.
Paper: miRNA-199b-3p suppresses growth and progression of ovarian cancer via the CHK1/E-cadherin/EMT signaling pathway by targeting ZEB1. Liqun Wei, et al. Oncol Rep. 2021 Feb;45(2):569-581. PMC7757082, F11
Pathway figure: miRNA-199b-3p suppresses ovarian cancer cell proliferation and invasion via the CHK1/E-cadherin/EMT pathway by targeting the ZEB1 gene
